lignoceric acid
Sus scrofa, Comparative Toxicogenomics Database, MeSH C010210

Effects on cell and tissue processes:
- [Sodium Glutamate affects long-chain fatty acid metabolic process] which results in decreased abundance of lignoceric acid, in Ileum (PMID 31360149)
- [Sodium Glutamate affects long-chain fatty acid metabolic process] which results in increased abundance of lignoceric acid, in Colon (PMID 31360149)
